zingerone
Rattus norvegicus, Comparative Toxicogenomics Database, MeSH C013738

Zingerone results in increased expression of mRNA:
- Akt2, Bcl2, Foxo1, Mapk8 (PMID 36822304)
- Nfe2l2 (PMID 38595292)

Zingerone affects the activity of protein:
- Ache, Bche, Pon1 (PMID 31454121)

Zingerone results in decreased expression of mRNA:
- Il1b, Nfkb1, Tnf (PMID 36822304)

Zingerone results in decreased expression of protein:
- Nos2, Ptgs2 (PMID 20211236)
- Il1b (PMID 36822304)

Zingerone results in decreased phosphorylation of protein:
- Mapk1, Mapk3 (PMID 20211236)

Zingerone results in increased localization of protein:
- Nfe2l2 (PMID 38595292)

Zingerone affects the localization of protein:
- Nfkb1 (PMID 20211236)

Interactions in context:
- zingerone inhibits the reaction [[Cholesterol, Dietary co-treated with Cholic Acid] results in increased expression of ACACA mRNA] (PMID 33845646)
- zingerone affects the reaction [Vancomycin affects the activity of ACHE protein] (PMID 31454121)
- zingerone inhibits the reaction [[Cholesterol, Dietary co-treated with Cholic Acid] results in decreased expression of ACOX1 mRNA] (PMID 33845646)
- zingerone inhibits the reaction [[Cholesterol, Dietary co-treated with Cholic Acid] results in increased expression of ACSL1 mRNA] (PMID 33845646)
- zingerone inhibits the reaction [sodium arsenite results in increased expression of AGER mRNA] (PMID 38897041)
- zingerone inhibits the reaction [[sodium arsenite results in increased abundance of Arsenic] which results in decreased expression of AKT2 mRNA] (PMID 36822304)
- zingerone inhibits the reaction [sodium arsenite results in increased expression of APAF1 mRNA] (PMID 38897041)
- zingerone inhibits the reaction [sodium arsenite results in increased expression of ATF6 mRNA] (PMID 38897041)
- brusatol inhibits the reaction [zingerone inhibits the reaction [[Cadmium Chloride results in increased abundance of Cadmium] which results in increased expression of BAX mRNA]] (PMID 38595292)
- zingerone inhibits the reaction [[Cadmium Chloride results in increased abundance of Cadmium] which results in increased expression of BAX mRNA] (PMID 38595292)
- zingerone inhibits the reaction [Ethanol results in increased expression of BAX protein] (PMID 28442378)
- zingerone inhibits the reaction [[sodium arsenite results in increased abundance of Arsenic] which results in increased expression of BAX mRNA] (PMID 36822304)
- zingerone inhibits the reaction [[sodium arsenite results in increased abundance of Arsenic] which results in increased expression of BAX protein] (PMID 36822304)
- zingerone inhibits the reaction [sodium arsenite results in increased expression of BAX mRNA] (PMID 38897041)
- zingerone affects the reaction [Vancomycin affects the activity of BCHE protein] (PMID 31454121)
- brusatol inhibits the reaction [zingerone inhibits the reaction [[Cadmium Chloride results in increased abundance of Cadmium] which results in decreased expression of BCL2 mRNA]] (PMID 38595292)
- zingerone inhibits the reaction [[Cadmium Chloride results in increased abundance of Cadmium] which results in decreased expression of BCL2 mRNA] (PMID 38595292)
- zingerone inhibits the reaction [Ethanol results in decreased expression of BCL2 protein] (PMID 28442378)
- zingerone inhibits the reaction [sodium arsenite results in decreased expression of BCL2 mRNA] (PMID 38897041)
- zingerone inhibits the reaction [[sodium arsenite results in increased abundance of Arsenic] which results in decreased expression of BCL2 mRNA] (PMID 36822304)
- zingerone inhibits the reaction [[sodium arsenite results in increased abundance of Arsenic] which results in decreased expression of BCL2 protein] (PMID 36822304)
- zingerone inhibits the reaction [[sodium arsenite results in increased abundance of Arsenic] which results in increased expression of BECN1 mRNA] (PMID 36822304)
- brusatol inhibits the reaction [zingerone inhibits the reaction [[Cadmium Chloride results in increased abundance of Cadmium] which results in increased cleavage of CASP3 mRNA]] (PMID 38595292)
- zingerone inhibits the reaction [[Cadmium Chloride results in increased abundance of Cadmium] which results in increased cleavage of CASP3 mRNA] (PMID 38595292)
- zingerone inhibits the reaction [Ethanol results in increased expression of CASP3 protein] (PMID 28442378)
- zingerone inhibits the reaction [[sodium arsenite results in increased abundance of Arsenic] which results in increased expression of CASP3 mRNA] (PMID 36822304)
- zingerone inhibits the reaction [sodium arsenite results in increased expression of CASP3 mRNA] (PMID 38897041)
- zingerone inhibits the reaction [sodium arsenite results in increased expression of CASP6 mRNA] (PMID 38897041)
- zingerone inhibits the reaction [Ethanol results in increased expression of CASP9 protein] (PMID 28442378)
- zingerone inhibits the reaction [sodium arsenite results in increased expression of CASP9 mRNA] (PMID 38897041)
- zingerone inhibits the reaction [9,10-Dimethyl-1,2-benzanthracene results in decreased activity of CAT protein] (PMID 31476248)
- zingerone inhibits the reaction [[Cholesterol, Dietary co-treated with Cholic Acid] results in decreased activity of CAT protein] (PMID 33845646)
- zingerone inhibits the reaction [[sodium arsenite results in increased abundance of Arsenic] which results in decreased activity of CAT protein] (PMID 36822304)
- zingerone inhibits the reaction [1,2-Dimethylhydrazine results in increased expression of CCND1] (PMID 30720227)
- zingerone inhibits the reaction [9,10-Dimethyl-1,2-benzanthracene results in increased expression of CEACAM5 protein] (PMID 31476248)
- zingerone inhibits the reaction [[Cholesterol, Dietary co-treated with Cholic Acid] results in decreased expression of CPT1A mRNA] (PMID 33845646)
- zingerone inhibits the reaction [Ethanol results in increased activity of CYB5A protein] (PMID 28442378)
- zingerone inhibits the reaction [Ethanol results in increased activity of CYB5R3 protein] (PMID 28442378)
- zingerone inhibits the reaction [1,2-Dimethylhydrazine results in increased expression of CYP2E1 protein] (PMID 30720227)
- zingerone inhibits the reaction [Ethanol results in increased activity of CYP2E1 protein] (PMID 28442378)
- zingerone inhibits the reaction [sodium arsenite results in increased expression of DDIT3 mRNA] (PMID 38897041)
- zingerone inhibits the reaction [sodium arsenite results in increased expression of EIF2AK3 mRNA] (PMID 38897041)
- zingerone inhibits the reaction [sodium arsenite results in increased expression of ERN1 mRNA] (PMID 38897041)
- zingerone inhibits the reaction [[Cholesterol, Dietary co-treated with Cholic Acid] results in increased expression of FASN mRNA] (PMID 33845646)
- zingerone inhibits the reaction [[sodium arsenite results in increased abundance of Arsenic] which results in decreased expression of FOXO1 mRNA] (PMID 36822304)
- zingerone inhibits the reaction [9,10-Dimethyl-1,2-benzanthracene results in decreased activity of GSR protein] (PMID 31476248)
- zingerone inhibits the reaction [Ethanol results in increased activity of HMGCR protein] (PMID 28442378)
- zingerone inhibits the reaction [sodium arsenite results in increased expression of HSPA5 mRNA] (PMID 38897041)
- brusatol inhibits the reaction [zingerone inhibits the reaction [[Cadmium Chloride results in increased abundance of Cadmium] which results in increased expression of ICAM1 protein]] (PMID 38595292)
- zingerone inhibits the reaction [[Cadmium Chloride results in increased abundance of Cadmium] which results in increased expression of ICAM1 protein] (PMID 38595292)
- zingerone inhibits the reaction [[sodium arsenite results in increased abundance of Arsenic] which results in increased expression of IL1B mRNA] (PMID 36822304)
- zingerone inhibits the reaction [sodium arsenite results in increased expression of IL1B mRNA] (PMID 38897041)
- brusatol inhibits the reaction [zingerone inhibits the reaction [[Cadmium Chloride results in increased abundance of Cadmium] which results in increased expression of IL6 protein]] (PMID 38595292)
- zingerone inhibits the reaction [1,2-Dimethylhydrazine results in increased expression of IL6 protein] (PMID 30720227)
- zingerone inhibits the reaction [[Cadmium Chloride results in increased abundance of Cadmium] which results in increased expression of IL6 protein] (PMID 38595292)
- zingerone inhibits the reaction [[sodium arsenite results in increased abundance of Arsenic] which results in increased expression of IL6 mRNA] (PMID 36822304)
- zingerone inhibits the reaction [sodium arsenite results in increased expression of IL6 mRNA] (PMID 38897041)
- zingerone inhibits the reaction [Ethanol results in decreased activity of LCAT protein] (PMID 28442378)
- zingerone inhibits the reaction [Ethanol results in decreased activity of LPL protein] (PMID 28442378)
- zingerone inhibits the reaction [[sodium arsenite results in increased abundance of Arsenic] which results in increased expression of MAPK14 mRNA] (PMID 36822304)
- zingerone inhibits the reaction [sodium arsenite results in increased expression of MAPK14 mRNA] (PMID 38897041)
- zingerone inhibits the reaction [[sodium arsenite results in increased abundance of Arsenic] which results in increased expression of MAPK15 mRNA] (PMID 36822304)
- zingerone inhibits the reaction [sodium arsenite results in increased expression of MAPK15 mRNA] (PMID 38897041)
- zingerone inhibits the reaction [[sodium arsenite results in increased abundance of Arsenic] which results in increased expression of MAPK8 mRNA] (PMID 36822304)
- zingerone inhibits the reaction [sodium arsenite results in increased expression of MAPK8 mRNA] (PMID 38897041)
- zingerone inhibits the reaction [1,2-Dimethylhydrazine results in increased expression of MKI67 protein] (PMID 30720227)
- zingerone inhibits the reaction [1,2-Dimethylhydrazine results in increased expression of NFE2L2 protein] (PMID 30720227)
- zingerone inhibits the reaction [[sodium arsenite results in increased abundance of Arsenic] which results in increased expression of NFKB1 mRNA] (PMID 36822304)
- zingerone inhibits the reaction [sodium arsenite results in increased expression of NFKB1 mRNA] (PMID 38897041)
- zingerone inhibits the reaction [sodium arsenite results in increased expression of NLRP3 mRNA] (PMID 38897041)
- zingerone inhibits the reaction [1,2-Dimethylhydrazine results in increased expression of NOS2 protein] (PMID 30720227)
- zingerone inhibits the reaction [[sodium arsenite results in increased abundance of Arsenic] which results in increased expression of NOS2 mRNA] (PMID 36822304)
- zingerone inhibits the reaction [[sodium arsenite results in increased abundance of Arsenic] which results in decreased expression of NPHS1 protein] (PMID 36822304)
- zingerone inhibits the reaction [Ethanol results in decreased activity of NQO1 protein] (PMID 28442378)
- zingerone inhibits the reaction [[Cholesterol, Dietary co-treated with Cholic Acid] results in increased expression of NR1H3 mRNA] (PMID 33845646)
- zingerone inhibits the reaction [1,2-Dimethylhydrazine results in increased expression of PCNA protein] (PMID 30720227)
- zingerone affects the reaction [Vancomycin results in decreased activity of PON1 protein] (PMID 31454121)
- zingerone inhibits the reaction [Ethanol results in increased activity of POR protein] (PMID 28442378)
- zingerone inhibits the reaction [[Cholesterol, Dietary co-treated with Cholic Acid] results in decreased expression of PPARA mRNA] (PMID 33845646)
- zingerone inhibits the reaction [1,2-Dimethylhydrazine results in increased expression of PTGS2 protein] (PMID 30720227)
- zingerone inhibits the reaction [[sodium arsenite results in increased abundance of Arsenic] which results in increased expression of PTGS2 mRNA] (PMID 36822304)
- zingerone affects the localization of and results in increased phosphorylation of RELA protein (PMID 20211236)
- zingerone inhibits the reaction [1,2-Dimethylhydrazine results in increased expression of RELA protein] (PMID 30720227)
- zingerone inhibits the reaction [[Cholesterol, Dietary co-treated with Cholic Acid] results in increased expression of SREBF1 mRNA] (PMID 33845646)
- zingerone inhibits the reaction [Streptozocin results in increased expression of TGFB1 protein] (PMID 28904557)
- brusatol inhibits the reaction [zingerone inhibits the reaction [[Cadmium Chloride results in increased abundance of Cadmium] which results in increased expression of TNF protein]] (PMID 38595292)
- zingerone inhibits the reaction [1,2-Dimethylhydrazine results in increased expression of TNF protein] (PMID 30720227)
- zingerone inhibits the reaction [[Cadmium Chloride results in increased abundance of Cadmium] which results in increased expression of TNF protein] (PMID 38595292)
- zingerone inhibits the reaction [[sodium arsenite results in increased abundance of Arsenic] which results in increased expression of TNF mRNA] (PMID 36822304)
- zingerone inhibits the reaction [sodium arsenite results in increased expression of TNF mRNA] (PMID 38897041)
- zingerone inhibits the reaction [[Cholesterol, Dietary co-treated with Cholic Acid] results in increased expression of TNNI3 protein] (PMID 33845646)
- zingerone inhibits the reaction [sodium arsenite results in increased expression of TP53 mRNA] (PMID 38897041)

Effects on cell and tissue processes:
- zingerone affects alditol:NADP+ 1-oxidoreductase activity, in Kidney (PMID 31454121)
- zingerone inhibits the reaction [Vancomycin results in decreased alditol:NADP+ 1-oxidoreductase activity], in Lung (PMID 31454121)
- zingerone inhibits the reaction [Vancomycin results in increased alditol:NADP+ 1-oxidoreductase activity], in Kidney (PMID 31454121)
- zingerone promotes the reaction [Vancomycin results in decreased alditol:NADP+ 1-oxidoreductase activity], in Testis (PMID 31454121)
- zingerone results in decreased alditol:NADP+ 1-oxidoreductase activity, in Lung (PMID 31454121)
- zingerone results in decreased alditol:NADP+ 1-oxidoreductase activity, in Testis (PMID 31454121)
- zingerone inhibits the reaction [[sodium arsenite results in increased abundance of Arsenic] which results in increased apoptotic chromosome condensation], in Kidney (PMID 36822304)
- zingerone affects carbonate dehydratase activity, in Kidney (PMID 31454121)
- zingerone affects carbonate dehydratase activity, in Liver (PMID 31454121)
- zingerone affects carbonate dehydratase activity, in Lung (PMID 31454121)
- zingerone affects the reaction [Vancomycin results in decreased carbonate dehydratase activity], in Kidney (PMID 31454121)
- zingerone affects the reaction [Vancomycin results in decreased carbonate dehydratase activity], in Lung (PMID 31454121)
- zingerone inhibits the reaction [Vancomycin results in decreased carbonate dehydratase activity], in Liver (PMID 31454121)
- zingerone promotes the reaction [Vancomycin results in decreased carbonate dehydratase activity], in Testis (PMID 31454121)
- zingerone results in decreased carbonate dehydratase activity, in Testis (PMID 31454121)
- zingerone inhibits the reaction [Ethanol results in increased cellular response to DNA damage stimulus], in Liver (PMID 28442378)
- zingerone inhibits the reaction [Ethanol results in increased cholesterol biosynthetic process], in Liver (PMID 28442378)
- zingerone inhibits the reaction [Ethanol results in increased cholesterol biosynthetic process], in Kidney (PMID 28442378)
- zingerone inhibits the reaction [Ethanol results in increased cholesterol biosynthetic process], in Plasma (PMID 28442378)
- zingerone inhibits the reaction [Ethanol results in increased collagen biosynthetic process], in Liver (PMID 28442378)
- zingerone inhibits the reaction [[Cholesterol, Dietary co-treated with Cholic Acid] results in increased creatine kinase activity], in Serum (PMID 33845646)
- zingerone inhibits the reaction [[[sodium arsenite results in increased abundance of Arsenic] which affects creatinine metabolic process] which results in increased abundance of Creatinine], in Serum (PMID 36822304)
- zingerone inhibits the reaction [[[sodium arsenite results in increased abundance of Arsenic] which results in increased detection of oxidative stress] which results in increased abundance of Malondialdehyde], in Kidney (PMID 36822304)
- zingerone inhibits the reaction [[9,10-Dimethyl-1,2-benzanthracene affects glutathione metabolic process] which results in decreased abundance of Glutathione], in Plasma (PMID 31476248)
- zingerone inhibits the reaction [[9,10-Dimethyl-1,2-benzanthracene affects glutathione metabolic process] which results in decreased abundance of Glutathione], in Mammary Glands, Animal (PMID 31476248)
- zingerone inhibits the reaction [[[Cholesterol, Dietary co-treated with Cholic Acid] affects glutathione metabolic process] which results in decreased abundance of Glutathione], in Plasma (PMID 33845646)
- zingerone inhibits the reaction [[[Cholesterol, Dietary co-treated with Cholic Acid] affects glutathione metabolic process] which results in decreased abundance of Glutathione], in Heart (PMID 33845646)
- zingerone inhibits the reaction [[[sodium arsenite results in increased abundance of Arsenic] which affects glutathione metabolic process] which results in decreased abundance of Glutathione], in Kidney (PMID 36822304)
- zingerone inhibits the reaction [9,10-Dimethyl-1,2-benzanthracene results in decreased glutathione peroxidase activity], in Plasma (PMID 31476248)
- zingerone inhibits the reaction [9,10-Dimethyl-1,2-benzanthracene results in decreased glutathione peroxidase activity], in Mammary Glands, Animal (PMID 31476248)
- zingerone inhibits the reaction [[Cholesterol, Dietary co-treated with Cholic Acid] results in decreased glutathione peroxidase activity], in Erythrocytes (PMID 33845646)
- zingerone inhibits the reaction [[Cholesterol, Dietary co-treated with Cholic Acid] results in decreased glutathione peroxidase activity], in Heart (PMID 33845646)
- zingerone inhibits the reaction [[sodium arsenite results in increased abundance of Arsenic] which results in decreased glutathione peroxidase activity], in Kidney (PMID 36822304)
- zingerone inhibits the reaction [9,10-Dimethyl-1,2-benzanthracene results in decreased glutathione transferase activity], in Mammary Glands, Animal (PMID 31476248)
- zingerone inhibits the reaction [Ethanol results in decreased glutathione transferase activity], in Liver (PMID 28442378)
- zingerone inhibits the reaction [Ethanol results in increased high-density lipoprotein particle clearance], in Plasma (PMID 28442378)
- zingerone affects the reaction [Vancomycin results in decreased hydrolase activity, acting on glycosyl bonds], in Kidney (PMID 31454121)
- zingerone affects the reaction [Vancomycin results in decreased hydrolase activity, acting on glycosyl bonds], in Testis (PMID 31454121)
- zingerone promotes the reaction [Vancomycin results in decreased hydrolase activity, acting on glycosyl bonds], in Liver (PMID 31454121)
- zingerone promotes the reaction [Vancomycin results in decreased hydrolase activity, acting on glycosyl bonds], in Lung (PMID 31454121)
- zingerone results in decreased hydrolase activity, acting on glycosyl bonds, in Liver (PMID 31454121)
- zingerone results in decreased hydrolase activity, acting on glycosyl bonds, in Kidney (PMID 31454121)
- zingerone results in decreased hydrolase activity, acting on glycosyl bonds, in Lung (PMID 31454121)
- zingerone results in decreased hydrolase activity, acting on glycosyl bonds, in Testis (PMID 31454121)
- zingerone inhibits the reaction [[9,10-Dimethyl-1,2-benzanthracene affects L-ascorbic acid metabolic process] which results in decreased abundance of Ascorbic Acid], in Plasma (PMID 31476248)
- zingerone inhibits the reaction [[9,10-Dimethyl-1,2-benzanthracene affects L-ascorbic acid metabolic process] which results in decreased abundance of Ascorbic Acid], in Mammary Glands, Animal (PMID 31476248)
- zingerone inhibits the reaction [[sodium arsenite results in increased abundance of Arsenic] which results in increased leukocyte migration involved in inflammatory response], in Kidney (PMID 36822304)
- zingerone inhibits the reaction [Ethanol results in increased lipid biosynthetic process], in Liver (PMID 28442378)
- zingerone inhibits the reaction [[9,10-Dimethyl-1,2-benzanthracene results in increased lipid catabolic process] which results in increased abundance of Lipid Peroxides], in Plasma (PMID 31476248)
- zingerone inhibits the reaction [[9,10-Dimethyl-1,2-benzanthracene results in increased lipid catabolic process] which results in increased abundance of Lipid Peroxides], in Mammary Glands, Animal (PMID 31476248)
- zingerone inhibits the reaction [[9,10-Dimethyl-1,2-benzanthracene results in increased lipid catabolic process] which results in increased abundance of Thiobarbituric Acid Reactive Substances], in Plasma (PMID 31476248)
- zingerone inhibits the reaction [[9,10-Dimethyl-1,2-benzanthracene results in increased lipid catabolic process] which results in increased abundance of Thiobarbituric Acid Reactive Substances], in Mammary Glands, Animal (PMID 31476248)
- zingerone inhibits the reaction [[[Cholesterol, Dietary co-treated with Cholic Acid] affects lipid metabolic process] which results in increased abundance of Fatty Acids, Nonesterified], in Plasma (PMID 33845646)
- zingerone inhibits the reaction [[[Cholesterol, Dietary co-treated with Cholic Acid] affects lipid metabolic process] which results in increased abundance of Triglycerides], in Plasma (PMID 33845646)
- brusatol inhibits the reaction [zingerone inhibits the reaction [[Cadmium Chloride results in increased abundance of Cadmium] which results in increased lipid oxidation]], in Brain, Hippocampus (PMID 38595292)
- zingerone inhibits the reaction [1,2-Dimethylhydrazine results in increased lipid oxidation], in Colon (PMID 30720227)
- zingerone inhibits the reaction [[1,2-Dimethylhydrazine results in increased lipid oxidation] which results in increased abundance of Malondialdehyde], in Colon (PMID 30720227)
- zingerone inhibits the reaction [[Cadmium Chloride results in increased abundance of Cadmium] which results in increased lipid oxidation], in Brain, Hippocampus (PMID 38595292)
- zingerone inhibits the reaction [[[Cholesterol, Dietary co-treated with Cholic Acid] results in increased lipid oxidation] which results in increased abundance of Lipid Peroxides], in Plasma (PMID 33845646)
- zingerone inhibits the reaction [[[Cholesterol, Dietary co-treated with Cholic Acid] results in increased lipid oxidation] which results in increased abundance of Lipid Peroxides], in Heart (PMID 33845646)
- zingerone inhibits the reaction [[[Cholesterol, Dietary co-treated with Cholic Acid] results in increased lipid oxidation] which results in increased abundance of Thiobarbituric Acid Reactive Substances], in Plasma (PMID 33845646)
- zingerone inhibits the reaction [[[Cholesterol, Dietary co-treated with Cholic Acid] results in increased lipid oxidation] which results in increased abundance of Thiobarbituric Acid Reactive Substances], in Heart (PMID 33845646)
- zingerone inhibits the reaction [[[sodium arsenite results in increased abundance of Arsenic] which results in increased lipid oxidation] which results in increased abundance of Malondialdehyde], in Kidney (PMID 36822304)
- zingerone inhibits the reaction [Ethanol results in decreased low-density lipoprotein particle clearance], in Plasma (PMID 28442378)
- brusatol inhibits the reaction [zingerone inhibits the reaction [[Cadmium Chloride results in increased abundance of Cadmium] which results in decreased memory]], in Brain, Hippocampus, Dentate Gyrus (PMID 38595292)
- zingerone inhibits the reaction [[Cadmium Chloride results in increased abundance of Cadmium] which results in decreased memory], in Brain, Hippocampus, Dentate Gyrus (PMID 38595292)
- zingerone inhibits the reaction [sodium arsenite results in increased negative regulation of catalase activity], in Liver (PMID 38897041)
- brusatol inhibits the reaction [zingerone inhibits the reaction [[Cadmium Chloride results in increased abundance of Cadmium] which results in increased negative regulation of glutathione biosynthetic process]], in Brain, Hippocampus (PMID 38595292)
- zingerone inhibits the reaction [[Cadmium Chloride results in increased abundance of Cadmium] which results in increased negative regulation of glutathione biosynthetic process], in Brain, Hippocampus (PMID 38595292)
- zingerone inhibits the reaction [sodium arsenite results in increased negative regulation of glutathione biosynthetic process], in Liver (PMID 38897041)
- zingerone inhibits the reaction [sodium arsenite results in increased negative regulation of glutathione peroxidase activity], in Liver (PMID 38897041)
- zingerone inhibits the reaction [1,2-Dimethylhydrazine results in increased negative regulation of mucus secretion], in Colon (PMID 30720227)
- brusatol inhibits the reaction [zingerone inhibits the reaction [[Cadmium Chloride results in increased abundance of Cadmium] which results in increased negative regulation of superoxide dismutase activity]], in Brain, Hippocampus (PMID 38595292)
- zingerone inhibits the reaction [[Cadmium Chloride results in increased abundance of Cadmium] which results in increased negative regulation of superoxide dismutase activity], in Brain, Hippocampus (PMID 38595292)
- zingerone inhibits the reaction [sodium arsenite results in increased negative regulation of superoxide dismutase activity], in Liver (PMID 38897041)
- zingerone inhibits the reaction [Ethanol results in increased phospholipid biosynthetic process], in Liver (PMID 28442378)
- zingerone inhibits the reaction [Ethanol results in increased phospholipid biosynthetic process], in Kidney (PMID 28442378)
- zingerone inhibits the reaction [Ethanol results in increased phospholipid biosynthetic process], in Plasma (PMID 28442378)
- zingerone inhibits the reaction [sodium arsenite results in increased positive regulation of inflammatory response], in Liver (PMID 38897041)
- zingerone inhibits the reaction [sodium arsenite results in increased positive regulation of lipid catabolic process], in Liver (PMID 38897041)
- zingerone inhibits the reaction [sodium arsenite results in increased positive regulation of necrotic cell death], in Liver (PMID 38897041)
- brusatol inhibits the reaction [zingerone inhibits the reaction [[Cadmium Chloride results in increased abundance of Cadmium] which results in increased positive regulation of neuroinflammatory response]], in Brain, Hippocampus (PMID 38595292)
- zingerone inhibits the reaction [[Cadmium Chloride results in increased abundance of Cadmium] which results in increased positive regulation of neuroinflammatory response], in Brain, Hippocampus (PMID 38595292)
- brusatol inhibits the reaction [zingerone inhibits the reaction [[Cadmium Chloride results in increased abundance of Cadmium] which results in increased positive regulation of reactive oxygen species biosynthetic process]], in Brain, Hippocampus (PMID 38595292)
- zingerone inhibits the reaction [1,2-Dimethylhydrazine results in increased positive regulation of reactive oxygen species biosynthetic process], in Colon (PMID 30720227)
- zingerone inhibits the reaction [[Cadmium Chloride results in increased abundance of Cadmium] which results in increased positive regulation of reactive oxygen species biosynthetic process], in Brain, Hippocampus (PMID 38595292)
- zingerone inhibits the reaction [Streptozocin results in decreased prostate gland epithelium morphogenesis], in Serum (PMID 28904557)
- zingerone results in decreased reactive oxygen species biosynthetic process, in Kidney (PMID 20211236)
- zingerone inhibits the reaction [9,10-Dimethyl-1,2-benzanthracene results in decreased superoxide dismutase activity], in Plasma (PMID 31476248)
- zingerone inhibits the reaction [9,10-Dimethyl-1,2-benzanthracene results in decreased superoxide dismutase activity], in Mammary Glands, Animal (PMID 31476248)
- zingerone inhibits the reaction [[Cholesterol, Dietary co-treated with Cholic Acid] results in decreased superoxide dismutase activity], in Erythrocytes (PMID 33845646)
- zingerone inhibits the reaction [[Cholesterol, Dietary co-treated with Cholic Acid] results in decreased superoxide dismutase activity], in Heart (PMID 33845646)
- zingerone inhibits the reaction [[sodium arsenite results in increased abundance of Arsenic] which results in decreased superoxide dismutase activity], in Kidney (PMID 36822304)
- zingerone inhibits the reaction [Ethanol results in increased triglyceride biosynthetic process], in Liver (PMID 28442378)
- zingerone inhibits the reaction [Ethanol results in increased triglyceride biosynthetic process], in Kidney (PMID 28442378)
- zingerone inhibits the reaction [Ethanol results in increased triglyceride biosynthetic process], in Plasma (PMID 28442378)
- zingerone inhibits the reaction [[[sodium arsenite results in increased abundance of Arsenic] which affects urea metabolic process] which results in increased abundance of Urea], in Serum (PMID 36822304)
- zingerone inhibits the reaction [Ethanol results in decreased very-low-density lipoprotein particle clearance], in Plasma (PMID 28442378)
- zingerone inhibits the reaction [[9,10-Dimethyl-1,2-benzanthracene affects vitamin E metabolic process] which results in decreased abundance of Vitamin E], in Plasma (PMID 31476248)
- zingerone inhibits the reaction [[9,10-Dimethyl-1,2-benzanthracene affects vitamin E metabolic process] which results in decreased abundance of Vitamin E], in Mammary Glands, Animal (PMID 31476248)
